MNXR113377: (+)-thujan-3-ol:NADP+ oxidoreductase

Reaction: (+)-Thujan-3-ol + NADP(+) = H(+) + NADPH + (+)-beta-thujone
Mass and charge balanced.
Compounds:
- (+)-Thujan-3-ol (MNXM144834; keggC:C20261), C10H18O, charge 0, SMILES CC(C)[C@@]12C[C@@H]1[C@H](C)[C@@H](O)C2
- NADP(+) (MNXM5; chebi:58349), C21H25N7O17P3, charge -3, SMILES NC(=O)C1=CC=C[N+]([C@@H]2O[C@H](COP(=O)([O-])OP(=O)([O-])OC[C@H]3O[C@@H](N4C=NC5=C4N=CN=C5N)[C@H](OP(=O)([O-])[O-])[C@@H]3O)[C@@H](O)[C@H]2O)=C1
- H(+) (MNXM1; mnx:PROTON), H, charge 1, SMILES [H+]
- NADPH (MNXM738702; chebi:57783), C21H26N7O17P3, charge -4, SMILES NC(=O)C1=CN([C@@H]2O[C@H](COP(=O)([O-])OP(=O)([O-])OC[C@H]3O[C@@H](N4C=NC5=C4N=CN=C5N)[C@H](OP(=O)([O-])[O-])[C@@H]3O)[C@@H](O)[C@H]2O)C=CC1
- (+)-beta-thujone (MNXM741733; chebi:50045), C10H16O, charge 0, SMILES CC(C)[C@]12CC(=O)[C@@H](C)[C@H]1C2
EC numbers: 1.1.1.323 ((+)-thujan-3-ol dehydrogenase)

The same reaction in each source database:
- KEGG R09987 ((+)-thujan-3-ol:NADP+ oxidoreductase): (+)-Thujan-3-ol + NADP+ <=> (+)-Thujan-3-one + NADPH + H+
